MNXR178555: glucosyltransferase

Reaction: 3-glc, 28-ara-rha-xyl medicagenic acid = CPD2GG-5240
Not balanced or not checked.
Compounds:
- 3-glc, 28-ara-rha-xyl medicagenic acid (MNXM484196; seedM:cpd28845)
- CPD2GG-5240 (MNXM507084; seedM:cpd28841)
EC numbers: 2.4.1.-

The same reaction in each source database:
- ModelSEED rxn28835 (glucosyltransferase; RXN2GG-5815.c): CPD2GG-5240 = 3-glc, 28-ara-rha-xyl medicagenic acid
